bistratamide B (cpd22659) in ModelSEED biochemistry

formula C27H32N6O4S2, charge 0, mass 568.0; SMILES CC1NC(=O)C2N=C(OC2C)C(C(C)C)NC(=O)c2csc(n2)C(Cc2ccccc2)NC(=O)C2CSC1=N2; InChIKey BRLJUCBNCZSZRH-UHFFFAOYSA-N

MetaCyc CPD-10390

Formed in:
- H2O [inside] + ATP [inside] + bistratamide B [outside] => ADP [inside] + Phosphate [inside] + H+ [inside] + bistratamide B [inside] (rxn18613, EC 3.6.3.23)